5,6-Dehydrolupanine
KEGG compound C10764

[Properties]
Formula: C15H22N2O
Exact mass: 246.1732
Mol weight: 246.35

[Classification]
Phytochemical compounds > Alkaloids > Alkaloids derived from lysine > Quinolizidine alkaloids

[Cross-references]
CAS: 32101-29-4
PubChem: 12947
KNApSAcK: C00002219 C00007696
NIKKAJI: J102.927D
